Automatic matches of the figure's words to Mus musculus gene names (unchecked): Cx3cl1, cri, Egfr, Apk, Hif1a

Caption: Intracellular signaling in endothelial cells in the induction of angiogenesis by CX3CL1. Activation of CX3CR1 causes signal transduction in endothelial cells, which causes angiogenesis. The most important activated pathways in this process are ERK MAPK and PI3K → Akt/PKB. Activation of ERK MAPK causes migration, proliferation and tube formation of endothelial cells. This MAPK cascade may also participate indirectly in angiogenesis and increase the expression of HIF-1α, responsible for increasing VEGF-A165 production. This growth factor participates directly in angiogenesis. Another pathway activated by CX3CR1 is PI3K → Akt/PKB, which in turn increases the activation of eNOS and NO production. It is likely that it is activated directly by EGFR, and CX3CR1 plays only an indirect role. Another important pathway in angiogenesis caused by CX3CR1 activation is JNK MAPK. Activation of this cascade causes migration of endothelial cells.
Paper: Fractalkine/CX3CL1 in Neoplastic Processes. Jan Korbecki, et al. Int J Mol Sci. 2020 May;21(10):3723. PMC7279446, F4
Pathway figure: Intracellular signaling in endothelial cells in the induction of angiogenesis by CX3CL1
